MNXR203567: reaction in the MetaNetX namespace

Reaction: 2-oxobutanoate (MNXM159) + 3-hydroxy-L-kynurenine (MNXM728564) = (2S)-2-aminobutanoate (MNXM17054) + 4-(2-amino-3-hydroxyphenyl)-2,4-dioxobutanoate (MNXM4997)
Mass and charge balanced.
Compounds:
- 2-oxobutanoate (MNXM159; chebi:16763), C4H5O3, charge -1, SMILES CCC(=O)C(=O)[O-]
- 3-hydroxy-L-kynurenine (MNXM728564; chebi:58125), C10H12N2O4, charge 0, SMILES NC1=C(O)C=CC=C1C(=O)C[C@H]([NH3+])C(=O)[O-]
- (2S)-2-aminobutanoate (MNXM17054; chebi:74359), C4H9NO2, charge 0, SMILES CC[C@H]([NH3+])C(=O)[O-]
- 4-(2-amino-3-hydroxyphenyl)-2,4-dioxobutanoate (MNXM4997; chebi:157756), C10H8NO5, charge -1, SMILES NC1=C(C(=O)CC(=O)C(=O)[O-])C=CC=C1O

The same reaction in each source database:
- Rhea 82419: 3-hydroxy-L-kynurenine + 2-oxobutanoate = 4-(2-amino-3-hydroxyphenyl)-2,4-dioxobutanoate + (2S)-2-aminobutanoate
